# chorion factor 2
KEGG ortholog K02215
Symbol: CF2

[Pathways]
* Dorso-ventral axis formation (map04320)

[Functional classification]
* KEGG Orthology (KO) > Brite Hierarchies > Protein families: genetic information processing > Transcription factors
* Transcription factors > Eukaryotic type > Zinc finger > Cys2His2 others

[Genes in model organisms]
* Drosophila melanogaster (fruit fly): Cf2

[References]
* Shea MJ et al. Proteins that bind to Drosophila chorion cis-regulatory elements: a new C2H2 zinc finger protein and a C2C2 steroid receptor-like component. Genes Dev 4:1128-40 (1990) PMID:2120114
* Garcia-Zaragoza E et al. CF2 activity and enhancer integration are required for proper muscle gene expression in Drosophila. Mech Dev 125:617-30 (2008) doi:10.1016/j.mod.2008.03.003
